Exportin-T (gene XPOT, UniProt O43592, HMDBP08622, locus 12q14.2); also called Exportin(tRNA), tRNA exportin

Organism: Homo sapiens
Location: Nucleus; Cytoplasm
General function: Involved in binding
Specific function: Mediates the nuclear export of aminoacylated tRNAs. In the nucleus binds to tRNA and to the GTPase Ran in its active GTP- bound form. Docking of this trimeric complex to the nuclear pore complex (NPC) is mediated through binding to nucleoporins. Upon transit of a nuclear export complex into the cytoplasm, disassembling of the complex and hydrolysis of Ran-GTP to Ran-GDP (induced by RANBP1 and RANGAP1, respectively) cause release of the tRNA from the export receptor. XPOT then return to the nuclear compartment and mediate another round of transport. The directionality of nuclear export is thought to be conferred by an asymmetric distribution of the GTP- and GDP-bound forms of Ran between the cytoplasm and nucleus
Domains: IBN_N (PF03810), Xpo1 (PF08389)

Associated metabolites
Guanosine triphosphate

Gene Ontology
Function: protein transporter activity; substrate-specific transporter activity; transporter activity; binding
Process: intracellular protein transport; protein transport; transport; establishment of localization

References
PMID 15489334, PMID 19608861, PMID 19413330, PMID 16541075, PMID 9660920, PMID 9512417, PMID 9857198, PMID 12138183